Reduced RBPMS Levels Promote Cell Proliferation and Decrease Cisplatin Sensitivity in Ovarian Cancer Cells
Reduced RBPMS Levels Promote Cell Proliferation and Decrease Cisplatin Sensitivity in Ovarian Cancer Cells. Robert J. Rabelo-Fernández, et al. Int J Mol Sci. 2022 Jan;23(1):535. PMC8745614, F5

IPA of differentially abundant proteins in SG2 and EV clones: (A) Interactions between the top five canonical pathways of the proteomic studies. (B) Signaling pathway showing proteins associated with ovarian cancer. (C) A node showing three of the identified proteins directly interacting with RBPMS. Red color denotes increased protein levels; green color denotes reduced protein levels following RBPMS knockdown.

Automatic matches of the figure's words to Homo sapiens gene names (unchecked): CP, GSTM4, GSTM1, SPART, ADAM15, UTRN, ZC3H11A, HP1BP3, ATP1A1, SNRPC, RBPMS, TIMP1, GNAS, TCEA2, COL3A1, TPM4, RRM2B
Automatic matches of the figure's words to Mus musculus gene names (unchecked): Cp, Gstm4, Gstm1, Cbs, Spart, Adam15, Utrn, Zc3h11a, Hp1bp3, Atp1a1, Snrpc, Rbpms, Timp1, Gnas, Il1, Tcea2, Col3a1, Tpm4, Rrm2b
